Organism: Mus musculus
Source: iPTMnet
Note: the organism is that of the substrates

Substrates (phosphorylation sites) (1):
- Mlkl (mixed lineage kinase domain-like): S345 (UniProt); S347 (UniProt); S352 (UniProt); T349 (UniProt); PMID 24012422, 24095729

Enzyme: RIPK3
